Slfn2: innate immunity interactions
Curated in InnateDB. Organism: Mus musculus.

Slfn2 interacts with Cebpd (physical association; Slfn2 dna). chromatin immunoprecipitation array, macrophage, bone marrow, PMID 19270711